tantalum pentachloride
Rattus norvegicus, Comparative Toxicogenomics Database, MeSH C535112

Tantalum pentachloride results in increased expression of mRNA:
- Fn3k, Nmt2 (PMID 24619124)

Tantalum pentachloride results in decreased expression of mRNA:
- Fos, Galnt2 (PMID 24619124)
